ligA-ypeB
Escherichia coli K-12 MG1655, RegulonDB 14.5

Location: 2527941-2530176, reverse strand
Promoter sequences: the transcription start is the capital letter

Genes in order:
1. ligA (b2411): DNA ligase
2. ypeB (b4546): PF12843 family protein YpeB

Transcription units:
- ligA, ypeB, from promoter ligAp, start -25 from ligA, sequence gacgccaacgcctgatacacttaaggcaaattaactcctcttcgaacccccgcttgtcggGggtttttagcattgatggtg. Weak evidence, PMID 31964733.
